Target: UFL1
Organism: Homo sapiens
Identifier: O94874
Protein name: E3 UFM1-protein ligase 1

Regulation collected from pathway and interaction resources:
ATM (Serine-protein kinase ATM) activates UFL1 [PhosphoSite, REACH, SIGNOR, Sparser, iPTMnet; PMID 30886146, 31703843, 32071713]
MRE11+NBN+RAD50 complex activates UFL1 [SIGNOR; PMID 30886146]
Signalling regulators without a cited paper, each activates UFL1: CDH4 [KEGG]
Phosphorylation at Ser462 by ATM [PhosphoSite, REACH, SIGNOR, Sparser; PMID 30886146, 31703843, 32071713]
Binding partners, no direction known: CDK5RAP3 [HINT, HuRI, IntAct, SPIKE; PMID 17353931, 20164180, 33961781, 37595036, 38383785, 38383789, 32296183, 17145710]; DDRGK1 [BioGRID, HINT, IntAct; PMID 32160526, 32545848, 33961781, 37595036, 38383785, 38383789]; ONECUT1 [KEGG]; UFC1 [HINT, IntAct; PMID 32545848, 33961781, 37595036, 38383789]

Intercellular roles and location: intracellular